Thermodynamics of the reactions of NAD+ kinase (EC 2.7.1.23), NIST TECRDB

ATP(aq) + NAD(aq) = ADP(aq) + NADP(aq)
  Apps D.K.; Nairn A.C.; Biochem. J.; 167 87 (1977). Method: enzymatic assay and chromatography. Buffer: sodium cacodylate (0.1 mol dm-3).
  - K' 29.3, T 303.15 K, pH 6.1, rating B